Transcription factor: POU1F1 (POU class 1 homeobox 1)
Organism: Homo sapiens
Source: CollecTRI
Content: signed transcription factor to target gene interactions collected from curated and text-mined resources

Activated targets (12):
- CCND1 (cyclin D1): ExTRI, NTNU curated; PMID 19808898
- CDKN2A (cyclin dependent kinase inhibitor 2A): ExTRI, NTNU curated; PMID 22020338
- FOS (Fos proto-oncogene, AP-1 transcription factor subunit): ExTRI, NTNU curated; PMID 10319324
- GH1 (growth hormone 1): ExTRI, NTNU curated, SIGNOR, TRRUST; PMID 10390158, 10525051, 10562456, 10652292, 10687855, 11073444, 11081207, 11518797, 11589626, 11874696, 12039061, 12225774 and 77 more
- GH2 (growth hormone 2): TRRUST; PMID 7608249
- GHR (growth hormone receptor): ExTRI, TRRUST; PMID 7529501
- GHRHR (growth hormone releasing hormone receptor): ExTRI, GEREDB; PMID 10207037, 10429879, 10465288, 11875102, 16326834, 17536003, 20381582, 21044116, 8625613
- POU1F1 (POU class 1 homeobox 1): ExTRI, TRRUST; PMID 10194769, 10390158, 10652292, 10980416, 11518797, 11722845, 12673394, 12792149, 15266826, 1600947, 16043966, 16189248 and 11 more
- PRL (prolactin): DoRothEA-A, ExTRI, GOA, NTNU curated, TRRUST; PMID 10194769, 10406465, 10490637, 10652292, 10801832, 10921928, 11081207, 11266513, 11589626, 11874696, 12039061, 12169442 and 78 more
- REN (renin): ExTRI, NTNU curated, TRRUST; PMID 7699993, 7923608, 8420924, 8645191, 8914017, 9247737
- TSHB (thyroid stimulating hormone subunit beta): ExTRI, NTNU curated, Pavlidis2021, SIGNOR, TRRUST; PMID 10652292, 10931853, 12385825, 12655183, 16396960, 16901973, 17244762, 18594277, 18653712, 19103719, 19556346, 19887646 and 15 more
- VDR (vitamin D receptor): ExTRI, TRRUST; PMID 16322098, 17456792

Targets with no sign in the literature, counted as activated by default (45):
- BDKRB1 (bradykinin receptor B1): TRRUST; PMID 10842322
- C1QTNF3 (C1q and TNF related 3): ExTRI, NTNU curated; PMID 15157741
- CASP3 (caspase 3): GEREDB; PMID 16556738
- CGA (glycoprotein hormones, alpha polypeptide): GEREDB, TRRUST; PMID 11081207, 15817838
- CNTF (ciliary neurotrophic factor): ExTRI, NTNU curated; PMID 16684879
- CREBBP (CREB binding lysine acetyltransferase): ExTRI; PMID 16216912
- CS (citrate synthase): ExTRI; PMID 1324411
- CYC1 (cytochrome c1): ExTRI; PMID 1770950
- EGF (epidermal growth factor): ExTRI; PMID 16879162
- ESR1 (estrogen receptor 1): ExTRI; PMID 18653622, 9702189
- FGF23 (fibroblast growth factor 23): ExTRI; PMID 22393163
- FGFR4 (fibroblast growth factor receptor 4): ExTRI, NTNU curated; PMID 12169442
- FSHB (follicle stimulating hormone subunit beta): ExTRI; PMID 9514159
- GHRL (ghrelin and obestatin prepropeptide): ExTRI; PMID 18602461
- GNRH1 (gonadotropin releasing hormone 1): ExTRI; PMID 19965921, 8625613
- HESX1 (HESX homeobox 1): ExTRI; PMID 17445765
- HSPA9 (heat shock protein family A (Hsp70) member 9): ExTRI; PMID 8473291, 8735601
- IBSP (integrin binding sialoprotein): ExTRI; PMID 10980416
- INSM1 (INSM transcriptional repressor 1): TRRUST; PMID 8188699
- KRAS (KRas proto-oncogene, GTPase): ExTRI; PMID 12668863, 8910541
- LEP (leptin): GEREDB; PMID 11369443
- LHB (luteinizing hormone subunit beta): ExTRI; PMID 9514159
- NCOR1 (nuclear receptor corepressor 1): ExTRI; PMID 9702189
- NPFF (neuropeptide FF-amide peptide precursor): ExTRI, GEREDB; PMID 16515822
- NRIP1 (nuclear receptor interacting protein 1): ExTRI; PMID 9259323
- OGN (osteoglycin): ExTRI; PMID 16189248
- PCP2 (Purkinje cell protein 2): TFactS
- PECR (peroxisomal trans-2-enoyl-CoA reductase): ExTRI; PMID 12810539
- PRDX6 (peroxiredoxin 6): ExTRI; PMID 10395907
- PREB (prolactin regulatory element binding): ExTRI; PMID 10194769
- PRKACA (protein kinase cAMP-activated catalytic subunit alpha): ExTRI; PMID 10194769
- PROP1 (PROP paired-like homeobox 1): ExTRI; PMID 17445765, 18594277
- PTH (parathyroid hormone): ExTRI; PMID 10980416
- SAP30 (Sin3A associated protein 30): ExTRI; PMID 9702189
- SLC25A5 (solute carrier family 25 member 5): ExTRI; PMID 8441408
- SNCG (synuclein gamma): ExTRI; PMID 19103719
- SSTR1 (somatostatin receptor 1): ExTRI, GEREDB; PMID 9558732, 9928036
- SSTR5 (somatostatin receptor 5): ExTRI; PMID 10319324
- SYT1 (synaptotagmin 1): ExTRI, GEREDB, NTNU curated; PMID 19608642
- TBATA (thymus, brain and testes associated): ExTRI; PMID 10652292
- THRB (thyroid hormone receptor beta): ExTRI, GEREDB, NTNU curated; PMID 8798664
- TP53 (tumor protein p53): ExTRI; PMID 22020338
- TRH (thyrotropin releasing hormone): ExTRI; PMID 8226861
- TRHR (thyrotropin releasing hormone receptor): ExTRI; PMID 10208868
- XPR1 (xenotropic and polytropic retrovirus receptor 1): ExTRI; PMID 16322098
